Sphingomyelins
Rattus norvegicus, Comparative Toxicogenomics Database, MeSH D013109

Interactions in context:
- [Lipopolysaccharides co-treated with IFNG protein] results in decreased abundance of Sphingomyelins (PMID 15223066)

Effects on cell and tissue processes:
- [Tobacco Smoke Pollution affects lipid homeostasis] which results in decreased abundance of Sphingomyelins, in Serum (PMID 29545142)
- [1,2-bis(2,4,6-tribromophenoxy)ethane affects lipid metabolic process] which affects the abundance of Sphingomyelins, in Serum (PMID 38969211)
- [bis(2-ethylhexyl) 2,3,4,5-tetrabromophthalate affects lipid metabolic process] which affects the abundance of Sphingomyelins, in Serum (PMID 38969211)
- [daidzein affects lipid metabolic process] which results in decreased abundance of Sphingomyelins, in Plasma (PMID 39954026)
- [Genistein affects lipid metabolic process] which results in decreased abundance of Sphingomyelins, in Plasma (PMID 39954026)
- [Carticaine affects phospholipid metabolic process] which results in increased abundance of Sphingomyelins, in Schwann Cells, Cell Line, Transformed (PMID 39580065)
- [Streptozocin affects sphingomyelin metabolic process] which affects the abundance of Sphingomyelins, in Retina, Mitochondria (PMID 32481596)
